Alpha9 beta1 integrin signaling events

Organism: Homo sapiens
Source: NCI-Nature Pathway Interaction Database integrin_a9b1_pathway

Outcomes:
- substrate adhesion-dependent cell spreading: negative regulators: alpha9/beta1 Integrin/Tenascin C/Paxillin
- cell migration: activated by: RAC1/GTP {active, form 1}
- cell migration: activated by: Src {active, O4'-phospho-L-tyrosine at 419}
- cell migration: activated by: NO
- cell migration: activated by: KIR4.2 (KCNJ15) {active}

Steps (the source gives no order; links and order are inferred where one step's product is used by another):

1.
Inputs: Src
Outputs: Src {active, O4'-phospho-L-tyrosine at 419}
Enzyme or catalyst: alpha9/beta1 Integrin/Tenascin C {form 2} [integral to membrane]
Where:
  alpha9/beta1 Integrin/Tenascin C {form 2} = complex of alpha9/beta1 Integrin, 6 Tenascin C (TNC)
Evidence (PubMed): 19470583
Followed by: step 2, step 4

2.
Inputs: p130 CAS (BCAR1)
Outputs: p130 CAS (BCAR1) {active, phosphorylated residue}
Enzyme or catalyst: Src {active, O4'-phospho-L-tyrosine at 419}
Evidence (PubMed): 19470583
Followed by: step 3

3.
Inputs: RAC1/GDP {inactive, form 1} + GTP
Outputs: RAC1/GTP {active, form 1} [plasma membrane] + GDP
Enzyme or catalyst: p130 CAS (BCAR1) {active, phosphorylated residue}
Where:
  RAC1/GDP {inactive, form 1} = complex of Rac1, GDP
  RAC1/GTP {active, form 1} = complex of Rac1, GTP
Evidence (PubMed): 19470583
Followed by: cell migration

4.
Inputs: NOS2
Outputs: NOS2 {active, phosphorylated residue}
Enzyme or catalyst: Src {active, O4'-phospho-L-tyrosine at 419}
Evidence (PubMed): 19470583
Followed by: step 5

5.
Inputs: O2 + L-arginine [cytoplasm] + NADPH
Outputs: NO + L-citrulline + NADP
Enzyme or catalyst: NOS2 {active, phosphorylated residue}
Evidence (PubMed): 18480266, 15479742
Followed by: cell migration

6. Complex assembly
Inputs: Tenascin C + alpha9/beta1 Integrin [integral to membrane]
Outputs: alpha9/beta1 Integrin/Tenascin C {form 1} [integral to membrane]
Where:
  Tenascin C = complex of 6 Tenascin C (TNC)
  alpha9/beta1 Integrin = complex of beta1 integrin (ITGB1), alpha9 Integrin (ITGA9)
  alpha9/beta1 Integrin/Tenascin C {form 1} = complex of beta1 integrin (ITGB1), alpha9 Integrin (ITGA9), 6 Tenascin C (TNC)
Evidence (PubMed): 7523411, 9565552, 8245132, 8798654
Followed by: step 7, step 13

7. Complex assembly
Inputs: SSAT (SAT1) + alpha9/beta1 Integrin/Tenascin C {form 1} [integral to membrane]
Outputs: alpha9/beta1 Integrin/Tenascin C/SSAT [integral to membrane]
Where:
  alpha9/beta1 Integrin/Tenascin C/SSAT = complex of beta1 integrin (ITGB1), SSAT (SAT1) {active}, alpha9 Integrin (ITGA9), 6 Tenascin C (TNC)
Evidence (PubMed): 18480266, 15479742
Followed by: step 8, step 11

8.
Inputs: Spermidine
Outputs: Spermidine
Enzyme or catalyst: alpha9/beta1 Integrin/Tenascin C/SSAT [integral to membrane]
Evidence (PubMed): 18480266
Followed by: step 9, step 10

9.
Inputs: H2O + O2 + Spermidine
Outputs: Putrescine + H2O2 + 3-acetamidopropanal
Enzyme or catalyst: PAO (PAOX) {active}
Evidence (PubMed): 8584670, 18480266, 12398765

10. Complex assembly
Inputs: Spermidine + KIR4.2 (KCNJ15) {active} [integral to membrane]
Outputs: KIR4.2/Spermidine {inactive}
Negative regulators: Spermidine
Where:
  KIR4.2/Spermidine {inactive} = complex of Spermidine, KIR4.2 (KCNJ15) {inactive}
Evidence (PubMed): 7969496, 18480266, 10390363, 8648298, 8521810

11.
Inputs: Spermine
Outputs: Spermine
Enzyme or catalyst: alpha9/beta1 Integrin/Tenascin C/SSAT [integral to membrane]
Evidence (PubMed): 18480266
Followed by: step 12

12. Complex assembly
Inputs: KIR4.2 (KCNJ15) {active} [integral to membrane] + Spermine
Outputs: KIR4.2/Spermine {inactive}
Negative regulators: Spermine
Where:
  KIR4.2/Spermine {inactive} = complex of Spermine, KIR4.2 (KCNJ15) {inactive}
Evidence (PubMed): 19620244, 18480266

13. Complex assembly
Inputs: paxillin (PXN) + alpha9/beta1 Integrin/Tenascin C {form 1} [integral to membrane]
Outputs: alpha9/beta1 Integrin/Tenascin C/Paxillin [integral to membrane]
Where:
  alpha9/beta1 Integrin/Tenascin C/Paxillin = complex of beta1 integrin (ITGB1), paxillin (PXN), alpha9 Integrin (ITGA9), 6 Tenascin C (TNC)
Evidence (PubMed): 11598204
Followed by: substrate adhesion-dependent cell spreading

14. Complex assembly
Inputs: VEGFA homodimer [extracellular region] + alpha9/beta1 Integrin [integral to membrane]
Outputs: alpha9/beta1 Integrin/VEGFA (dimer) [integral to membrane]
Where:
  VEGFA homodimer = complex of 2 VEGFA
  alpha9/beta1 Integrin/VEGFA (dimer) = complex of beta1 integrin (ITGB1), alpha9 Integrin (ITGA9), 2 VEGFA
Evidence (PubMed): 21071450, 8245132, 17363377
Followed by: step 15

15.
Inputs: Src
Outputs: Src {active, O4'-phospho-L-tyrosine at 419}
Enzyme or catalyst: alpha9/beta1 Integrin/VEGFA (dimer) [integral to membrane]
Evidence (PubMed): 21071450, 17363377
Followed by: cell migration

16. Complex assembly
Inputs: alpha9/beta1 Integrin [integral to membrane] + GMCSF/GMR alpha {active}
Outputs: alpha9/beta1 Integrin/GMCSF/GMR alpha [integral to membrane]
Where:
  GMCSF/GMR alpha {active} = complex of GMCSF (CSF2), GMR alpha (CSF2RA)
  alpha9/beta1 Integrin/GMCSF/GMR alpha = complex of GMCSF (CSF2), beta1 integrin (ITGB1), alpha9 Integrin (ITGA9), GMR alpha (CSF2RA)
Evidence (PubMed): 17137800
Followed by: step 17

17. Complex assembly
Inputs: alpha9/beta1 Integrin/GMCSF/GMR alpha
Location: integral to membrane
Evidence (PubMed): 17137800

18. Complex assembly
Inputs: alpha9/beta1 Integrin [integral to membrane] + Osteopontin (SPP1)
Outputs: alpha9/beta1 Integrin/Osteopontin [integral to membrane]
Where:
  alpha9/beta1 Integrin/Osteopontin = complex of beta1 integrin (ITGB1), alpha9 Integrin (ITGA9), Osteopontin (SPP1)
Evidence (PubMed): 19417209, 8245132, 21321126, 10593924

19. Complex assembly
Inputs: TGM2 + alpha9/beta1 Integrin [integral to membrane]
Outputs: alpha9/beta1 Integrin/TGM2 [integral to membrane]
Where:
  alpha9/beta1 Integrin/TGM2 = complex of beta1 integrin (ITGB1), TGM2, alpha9 Integrin (ITGA9)
Evidence (PubMed): 10816592

20. Complex assembly
Inputs: Factor XIII + alpha9/beta1 Integrin [integral to membrane]
Outputs: alpha9/beta1 Integrin/Factor XIII [integral to membrane]
Where:
  Factor XIII = complex of 2 Factor XIIIa (F13A1) {active}
  alpha9/beta1 Integrin/Factor XIII = complex of beta1 integrin (ITGB1), 2 Factor XIIIa (F13A1) {active}, alpha9 Integrin (ITGA9)
Evidence (PubMed): 10816592

21. Complex assembly
Inputs: VCAM1 + alpha9/beta1 Integrin [integral to membrane]
Outputs: alpha9/beta1 Integrin/VCAM1 [integral to membrane]
Where:
  alpha9/beta1 Integrin/VCAM1 = complex of beta1 integrin (ITGB1), alpha9 Integrin (ITGA9), VCAM1
Evidence (PubMed): 10209034

22. Complex assembly
Inputs: alpha9/beta1 Integrin [integral to membrane] + VEGFC (dimer) [extracellular region]
Outputs: alpha9/beta1 Integrin/VEGFC (dimer) [integral to membrane]
Where:
  VEGFC (dimer) = complex of 2 VEGFC
  alpha9/beta1 Integrin/VEGFC (dimer) = complex of beta1 integrin (ITGB1), alpha9 Integrin (ITGA9), 2 VEGFC
Evidence (PubMed): 8245132, 15590642

23. Complex assembly
Inputs: ADAM15 + alpha9/beta1 Integrin [integral to membrane]
Outputs: alpha9/beta1 Integrin/ADAM15 [integral to membrane]
Where:
  alpha9/beta1 Integrin/ADAM15 = complex of beta1 integrin (ITGB1), alpha9 Integrin (ITGA9), ADAM15
Evidence (PubMed): 10944520

24. Complex assembly
Inputs: alpha9/beta1 Integrin [integral to membrane] + VEGFD (dimer) [extracellular region]
Outputs: alpha9/beta1 Integrin/VEGFD (dimer) [integral to membrane]
Where:
  VEGFD (dimer) = complex of 2 VEGFD
  alpha9/beta1 Integrin/VEGFD (dimer) = complex of beta1 integrin (ITGB1), alpha9 Integrin (ITGA9), 2 VEGFD
Evidence (PubMed): 8245132, 15590642

25. Complex assembly
Inputs: alpha9/beta1 Integrin [integral to membrane] + ADAM12
Outputs: alpha9/beta1 Integrin/ADAM12 [integral to membrane]
Where:
  alpha9/beta1 Integrin/ADAM12 = complex of beta1 integrin (ITGB1), alpha9 Integrin (ITGA9), ADAM12
Evidence (PubMed): 10944520

26. Complex assembly
Inputs: alpha9/beta1 Integrin [integral to membrane] + Fibronectin [extracellular matrix]
Outputs: alpha9/beta1 Integrin/Fibronectin [integral to membrane]
Where:
  Fibronectin = complex of 2 Fibronectin (FN1)
  alpha9/beta1 Integrin/Fibronectin = complex of beta1 integrin (ITGB1), alpha9 Integrin (ITGA9), 2 Fibronectin (FN1)
Evidence (PubMed): 19686679, 11839764, 17967897

27. Complex assembly
Inputs: vWF + alpha9/beta1 Integrin [integral to membrane]
Outputs: alpha9/beta1 Integrin/vWF [integral to membrane]
Where:
  alpha9/beta1 Integrin/vWF = complex of beta1 integrin (ITGB1), alpha9 Integrin (ITGA9), vWF
Evidence (PubMed): 10816592

28. Complex assembly
Inputs: ADAM8 + alpha9/beta1 Integrin [integral to membrane]
Outputs: alpha9/beta1 Integrin/ADAM8 [integral to membrane]
Where:
  alpha9/beta1 Integrin/ADAM8 = complex of beta1 integrin (ITGB1), alpha9 Integrin (ITGA9), ADAM8
Evidence (PubMed): 16995821

29. Complex assembly
Inputs: ADAM2 + alpha9/beta1 Integrin [integral to membrane]
Outputs: alpha9/beta1 Integrin/ADAM2 [integral to membrane]
Where:
  alpha9/beta1 Integrin/ADAM2 = complex of beta1 integrin (ITGB1), ADAM2, alpha9 Integrin (ITGA9)
Evidence (PubMed): 14516789

Members (25): ADAM12, ADAM15, ADAM2, ADAM8, BCAR1, CSF2, CSF2RA, F13A1, FN1, ITGA9, ITGB1, KCNJ15, NOS2, PAOX, PXN, RAC1, SAT1, SPP1, SRC, TGM2, TNC, VCAM1, VEGFA, VEGFC, VEGFD